# Rv0324 regulon

Organism: Mycobacterium tuberculosis H37Rv
Source: Abasy Atlas

Activated targets (24):
- Rv2434c, transmembrane protein: weak evidence
- Rv3636, pseudo: weak evidence
- Rv0034, hypothetical protein: weak evidence
- Rv1889c: weak evidence
- Rv2957, PGL/p-HBAD biosynthesis glycosyltransferase: weak evidence
- Rv1936, monooxygenase: weak evidence
- Rv1587c, hypothetical protein: weak evidence
- chp2, hypothetical protein: weak evidence
- Rv2452c, hypothetical protein: weak evidence
- Rv2516c, hypothetical protein: weak evidence
- Rv0324, transcriptional regulator: weak evidence
- kstR, HTH-type transcriptional regulator KstR: weak evidence
- Rv3406, dioxygenase: weak evidence
- moaD1, molybdenum cofactor biosynthesis protein MoaD: weak evidence
- Rv3902c, hypothetical protein: weak evidence
- Rv1995, hypothetical protein: weak evidence
- recF, DNA replication/repair protein RecF: weak evidence
- Rv1356c, hypothetical protein: weak evidence
- rpsT, 30S ribosomal protein S20: weak evidence
- Rv2517c, hypothetical protein: weak evidence
- Rv1975, hypothetical protein: weak evidence
- dnaB, replicative DNA helicase: weak evidence
- Rv1910c, hypothetical protein: weak evidence
- Rv0097, oxidoreductase: weak evidence

Repressed targets (46):
- Rv2323c, hypothetical protein: weak evidence
- ctaE, cytochrome C oxidase subunit III: weak evidence
- Rv3221c, hypothetical protein: weak evidence
- pcp, pyrrolidone-carboxylate peptidase: weak evidence
- lsr2, iron-regulated H-NS-like protein: weak evidence
- Rv2387, hypothetical protein: weak evidence
- Rv0268c, hypothetical protein: weak evidence
- mctB, copper transporter MctB: weak evidence
- cyp136, cytochrome P450 Cyp136: weak evidence
- nrdF1, ribonucleoside-diphosphate reductase subunit beta NrdF1: weak evidence
- Rv1533, monooxygenase: weak evidence
- Rv0331, dehydrogenase/reductase: weak evidence
- Rv0430, hypothetical protein: weak evidence
- Rv1435c, hypothetical protein: weak evidence
- Rv0854, hypothetical protein: weak evidence
- echA3, enoyl-CoA hydratase EchA3: weak evidence
- PE_PGRS7, PE-PGRS family protein PE_PGRS7: weak evidence
- Rv1986, amino-acid transporter: weak evidence
- Rv2132, hypothetical protein: weak evidence
- Rv3510c, hypothetical protein: weak evidence
- fdxD, ferredoxin FdxD: weak evidence
- Rv2729c, integral membrane protein: weak evidence
- glnA2, glutamine synthetase: weak evidence
- fadD4, fatty-acid--CoA ligase FadD4: weak evidence
- cysQ, 3'-phosphoadenosine 5'-phosphate phosphatase: weak evidence
- Rv1532c, hypothetical protein: weak evidence
- Rv1985c, HTH-type transcriptional regulator: weak evidence
- mazF1, toxin MazF1: weak evidence
- Rv0458, aldehyde dehydrogenase: weak evidence
- Rv3058c, TetR family transcriptional regulator: weak evidence
- pabB, para-aminobenzoate synthase component I: weak evidence
- Rv1754c, hypothetical protein: weak evidence
- vapB32, antitoxin VapB32: weak evidence
- trcR, two component transcriptional regulator TrcR: weak evidence
- Rv3172c, hypothetical protein: weak evidence
- cmtR, HTH-type transcriptional regulator CmtR: weak evidence
- esxQ, ESAT-6 like protein EsxQ: weak evidence
- Rv3269, hypothetical protein: weak evidence
- Rv1830, HTH-type transcriptional regulator: weak evidence
- ybeY, endoribonuclease: weak evidence
- vapB14, antitoxin VapB14: weak evidence
- tgs2, diacyglycerol O-acyltransferase: weak evidence
- whiB1, transcriptional regulator WhiB1: weak evidence
- lat, L-lysine-epsilon aminotransferase: weak evidence
- wag31, cell wall synthesis protein Wag31: weak evidence
- PE17, PE family protein PE17: weak evidence

Targets with no stated sign (125):
- Rv2929, hypothetical protein: weak evidence
- Rv0213c, methyltransferase: weak evidence
- mce4F, Mce family protein Mce4: weak evidence
- Rv3903c, alanine/proline-rich protein: weak evidence
- Rv2809, hypothetical protein: weak evidence
- Rv3405c, HTH-type transcriptional regulator: weak evidence
- Rv2800, hydrolase: weak evidence
- Rv3814c, acyltransferase: weak evidence
- ctpV, copper transporter ATPase V: weak evidence
- mce3R, transcriptional repressor Mce3R: weak evidence
- Rv1268c, hypothetical protein: weak evidence
- ald, L-alanine dehydrogenase: weak evidence
- Rv3188, hypothetical protein: weak evidence
- katG, catalase-peroxidase: weak evidence
- PE_PGRS10, PE-PGRS family protein PE_PGRS10: weak evidence
- Rv3620c, ESAT-6 like protein EsxW: weak evidence
- rnc, ribonuclease III: weak evidence
- Rv2254c, integral membrane protein: weak evidence
- Rv3785, hypothetical protein: weak evidence
- Rv1727, hypothetical protein: weak evidence
- fadA, acyltransferase: weak evidence
- Rv3238c, integral membrane protein: weak evidence
- Rv1572c: weak evidence
- hbhA, heparin binding hemagglutinin HbhA: weak evidence
- Rv1006, hypothetical protein: weak evidence
- Rv2730, hypothetical protein: weak evidence
- ppe25, PPE family protein PPE25: weak evidence
- fadE8, acyl-CoA dehydrogenase FadE8: weak evidence
- Rv0057, hypothetical protein: weak evidence
- cyp125, steroid C26-monooxygenase: weak evidence
- lppT, lipoprotein LppT: weak evidence
- Rv0420c, transmembrane protein: weak evidence
- bacA, vitamin B12 transport ATP-binding protein BacA: weak evidence
- espB, ESX-1 secretion-associated protein EspB: weak evidence
- Rv3639c, hypothetical protein: weak evidence
- eccC2, ESX-2 type VII secretion system protein EccC: weak evidence
- Rv1360, oxidoreductase: weak evidence
- Rv2347c, ESAT-6 like protein EsxP: weak evidence
- eccE1, ESX-1 secretion system protein EccE1: weak evidence
- ppe12, PPE family protein PPE12: weak evidence
- rpoC, DNA-directed RNA polymerase subunit beta': weak evidence
- Rv2336, hypothetical protein: weak evidence
- Rv3527, hypothetical protein: weak evidence
- Rv0741: weak evidence
- accD4, propionyl-CoA carboxylase subunit beta AccD: weak evidence
- Rv3844, transposase: weak evidence
- fadE34, acyl-CoA dehydrogenase FadE34: weak evidence
- Rv0178, Mce associated membrane protein: weak evidence
- eccD2, ESX-2 secretion system protein EccD: weak evidence
- Rv0790c, hypothetical protein: weak evidence
- rpsS, 30S ribosomal protein S19: weak evidence
- fpg1, formamidopyrimidine-DNA glycosylase: weak evidence
- rpsP, 30S ribosomal protein S16: weak evidence
- Rv0505c, phosphoserine phosphatase SerB: weak evidence
- Rv1052, hypothetical protein: weak evidence
- mihF, integration host factor MihF: weak evidence
- Rv0724A: weak evidence
- PPE43, PPE family protein PPE43: weak evidence
- vapB36, antitoxin VapB36: weak evidence
- Rv0348, transcriptional regulator: weak evidence
- Rv0950c, hypothetical protein: weak evidence
- Rv0188, transmembrane protein: weak evidence
- ahpC, alkyl hydroperoxide reductase subunit C: weak evidence
- Rv1116, hypothetical protein: weak evidence
- cas2, CRISPR-associated endoribonuclease Cas2: weak evidence
- Rv1503c, pseudo: weak evidence
- esxD, ESAT-6 like protein EsxD: weak evidence
- fbpA, diacylglycerol acyltransferase/mycolyltransferase Ag85A: weak evidence
- Rv0246, integral membrane protein: weak evidence
- lpqD, lipoprotein LpqD: weak evidence
- Rv3747, hypothetical protein: weak evidence
- rpmI, 50S ribosomal protein L35: weak evidence
- vapC47, ribonuclease VapC47: weak evidence
- lpqX, lipoprotein LpqX: weak evidence
- mmpS2, membrane protein MmpS2: weak evidence
- Rv0021c, hypothetical protein: weak evidence
- Rv1931c, transcriptional regulator: weak evidence
- lysS1, lysine--tRNA ligase: weak evidence
- Rv1977, hypothetical protein: weak evidence
- echA11, enoyl-CoA hydratase EchA11: weak evidence
- ethA, monooxygenase EthA: weak evidence
- Rv2683, hypothetical protein: weak evidence
- Rv1682, hypothetical protein: weak evidence
- PE34, PE family protein PE34: weak evidence
- Rv0579, hypothetical protein: weak evidence
- PE_PGRS43, PE-PGRS family protein PE_PGRS43: weak evidence
- PE_PGRS42, PE-PGRS family protein PE_PGRS42: weak evidence
- Rv1573, phage protein: weak evidence
- Rv0397, hypothetical protein: weak evidence
- mce1B, Mce family protein Mce1B: weak evidence
- dxs, 1-deoxy-D-xylulose 5-phosphate synthase: weak evidence
- Rv0457c, peptidase: weak evidence
- ppe66, PPE family protein PPE66: weak evidence
- Rv1586c, phage integrase: weak evidence
- Rv3008, hypothetical protein: weak evidence
- sir, sulfite reductase: weak evidence
- PPE27, PPE family protein PPE27: weak evidence
- Rv2779c, Lrp/AsnC family transcriptional regulator: weak evidence
- Rv3064c, integral membrane protein: weak evidence
- adhB, alcohol dehydrogenase B: weak evidence
- hrcA, heat-inducible transcription repressor HrcA: weak evidence
- PE27, PE family protein PE27: weak evidence
- Rv3087, diacyglycerol O-acyltransferase: weak evidence
- Rv3888c, membrane protein: weak evidence
- moaR1, transcriptional regulator MoaR: weak evidence
- Rv3216, pseudo: weak evidence
- csm2, CRISPR type III-associated protein Csm2: weak evidence
- espG2, ESX-2 secretion-associated protein EspG2: weak evidence
- cpdA, 3',5'-cyclic adenosine monophosphate phosphodiesterase CpdA: weak evidence
- Rv0318c, integral membrane protein: weak evidence
- PE_PGRS35, PE-PGRS family protein PE_PGRS35: weak evidence
- rip3, zinc metalloprotease Rip3: weak evidence
- pks11, chalcone synthase: weak evidence
- Rv3179, hypothetical protein: weak evidence
- mazE1, antitoxin MazE1: weak evidence
- vapB47, antitoxin VapB47: weak evidence
- ilvG, acetolactate synthase large subunit IlvG: weak evidence
- ahcY, adenosylhomocysteinase: weak evidence
- htdY, 3-hydroxyacyl-thioester dehydratase HtdY: weak evidence
- Rv0968, hypothetical protein: weak evidence
- Rv1060, hypothetical protein: weak evidence
- korA, 2-oxoglutarate oxidoreductase subunit KorA: weak evidence
- arsB2, arsenical-transport integral membrane protein ArsB: weak evidence
- fadA5, acetyl-CoA acetyltransferase FadA: weak evidence
- espA, ESX-1 secretion-associated protein EspA: weak evidence

Regulator gene: transcriptional regulator
